Category: FAD-dependent oxidoreductase
Organism: Homo sapiens
Source: UniProt family, family

Members (3):
AIFM1, AIFM2, AIFM3